Swainston2016 - Reconstruction of human metabolic network (Recon 2.2) (BioModels MODEL1603150001): Stilbene, coumarine and lignin synthesis
Organism: Homo sapiens
2 reactions and 1 gene.

reaction | equation | compartment | EC | gene rule | PMID
beta-D-Glucosyl-2-coumarinate glucohydrolase | H2O + 2-(beta-D-glucosyloxy)-cis-cinnamic acid → H+ + cis-2-coumarate + D-glucopyranose | cytoplasm | 3.2.1.21 | - | 6796580
4-Coumarate:oxygen oxidoreductase | dioxygen + 2 trans-4-coumarate → 2 trans-caffeate | cytoplasm | 1.14.18.1 | TYR | -